# SECONDARY_XYLEM

Organism: Arabidopsis thaliana
Source: PlantGSEA

PO:0005848 secondary xylem

Genes (18):
- MYB69 (myb domain protein 69)
- IRX9 (Nucleotide-diphospho-sugar transferases superfamily protein)
- AtMYB103 (myb domain protein 103)
- NAC073 (NAC domain containing protein 73)
- NAC012 (NAC domain containing protein 12)
- GATL5 (galacturonosyltransferase 5)
- MYB52 (myb domain protein 52)
- MYB85 (myb domain protein 85)
- PARVUS (Nucleotide-diphospho-sugar transferases superfamily protein)
- LGT9 (Nucleotide-diphospho-sugar transferases superfamily protein)
- MYB54 (myb domain protein 54)
- NST1 (NAC (No Apical Meristem) domain transcriptional regulator superfamily protein)
- GAUT12 (galacturonosyltransferase 12)
- NAC010 (NAC domain containing protein 10)
- GATL6 (galacturonosyltransferase 6)
- GATL10 (galacturonosyltransferase-like 10)
- KNAT7 (homeobox knotted-like protein)
- GATL2 (galacturonosyltransferase-like 2)

Collection: other
